Caption: Biosynthetic pathway toward fosfomycin in Streptomyces. Steps that are confirmed by experimental data with purified enzymes are shown with solid arrows, whereas putative transformations are indicated with dashed arrows. MeCbl, methylcobalamin.
Paper: Different Biosynthetic Pathways to Fosfomycin in Pseudomonas syringae and Streptomyces Species. Seung Young Kim, et al. Antimicrob Agents Chemother. 2012 Aug;56(8):4175-4183. PMC3421606, F1
Pathway figure: Biosynthetic pathway toward fosfomycin in Streptomyces
